Automatic matches of the figure's words to Homo sapiens gene names (unchecked): RAC1, PTEN, MTOR, MMP2, MMP9

Caption: Angiogenesis activation through reactive oxygen species (ROS) via hypoxia dependent and hypoxia independent pathways. The hypoxia dependent pathway increases vascular endothelial growth factor (VEGF) expression via the phosphoinositide-3-kinase regulatory subunit/AKT serine/threonine kinases/mechanistic target of rapamycin kinase (PI3K/Akt/mTOR), PTEN (phosphatase and tensin homolog), and MAPK (Mitogen-activated protein kinases) signaling cascades via HIF-1α (Hypoxia-inducible factor1-alpha) and p70S6K1 (ribosomal protein S6 kinase B1), which release various cytokines, growth factors, and up-regulation of MMPs (matrix metalloproteinases) leading to angiogenesis. The hypoxia independent pathway leads to angiogenesis through oxidative lipid ligands which activates NF-кB (Nuclear factor kappa subunit B) via Toll-like receptors (TLRs).
Paper: Role of Reactive Oxygen Species in Cancer Progression: Molecular Mechanisms and Recent Advancements. Vaishali Aggarwal, et al. Biomolecules. 2019 Nov;9(11):735. PMC6920770, F4
Pathway figure: Angiogenesis activation through reactive oxygen species (ROS) via hypoxia dependent and hypoxia independent pathways
